References for The Extended-Synaptotagmin (E-Syt) Family (TC 9.A.57)

Alva, V. and A.N. Lupas. (2016). The TULIP superfamily of eukaryotic lipid-binding proteins as a mediator of lipid sensing and transport. Biochim. Biophys. Acta. [Epub: Ahead of Print]
Chang, C.L., T.S. Hsieh, T.T. Yang, K.G. Rothberg, D.B. Azizoglu, E. Volk, J.C. Liao, and J. Liou. (2013). Feedback regulation of receptor-induced Ca2+ signaling mediated by E-Syt1 and Nir2 at endoplasmic reticulum-plasma membrane junctions. Cell Rep 5: 813-825.
Guo, T., Z. Duan, J. Chen, C. Xie, Y. Wang, P. Chen, and X. Wang. (2017). Pull-down combined with proteomic strategy reveals functional diversity of synaptotagmin I. PeerJ 5: e2973.
Hao, P., H. Wang, L. Ma, A. Wu, P. Chen, S. Cheng, H. Wei, and S. Yu. (2020). Genome-wide identification and characterization of multiple C2 domains and transmembrane region proteins in Gossypium hirsutum. BMC Genomics 21: 445.
Honsbein, A., S. Sokolovski, C. Grefen, P. Campanoni, R. Pratelli, M. Paneque, Z. Chen, I. Johansson, and M.R. Blatt. (2009). A tripartite SNARE-K+ channel complex mediates in channel-dependent K+ nutrition in Arabidopsis. Plant Cell 21: 2859-2877.
Izumi, T., K. Kasai, and H. Gomi. (2007). Secretory vesicle docking to the plasma membrane: molecular mechanism and functional significance. Diabetes Obes Metab 9Suppl2: 109-117.
Janer, A., J.L. Morris, M. Krols, H. Antonicka, M.J. Aaltonen, Z.Y. Lin, H. Anand, A.C. Gingras, J. Prudent, and E.A. Shoubridge. (2024). ESYT1 tethers the ER to mitochondria and is required for mitochondrial lipid and calcium homeostasis. Life Sci Alliance 7:.
Joshi, A.S., B. Nebenfuehr, V. Choudhary, P. Satpute-Krishnan, T.P. Levine, A. Golden, and W.A. Prinz. (2018). Lipid droplet and peroxisome biogenesis occur at the same ER subdomains. Nat Commun 9: 2940.
Kiessling, V., A.J.B. Kreutzberger, B. Liang, S.B. Nyenhuis, P. Seelheim, J.D. Castle, D.S. Cafiso, and L.K. Tamm. (2018). A molecular mechanism for calcium-mediated synaptotagmin-triggered exocytosis. Nat Struct Mol Biol 25: 911-917.
Liu, L., C. Li, S. Song, Z.W.N. Teo, L. Shen, Y. Wang, D. Jackson, and H. Yu. (2018). FTIP-Dependent STM Trafficking Regulates Shoot Meristem Development in Arabidopsis. Cell Rep 23: 1879-1890.
Lu, X., Y. Xu, F. Zhang, and Y.K. Shin. (2006). Synaptotagmin I and Ca2+ promote half fusion more than full fusion in SNARE-mediated bilayer fusion. FEBS Lett. 580: 2238-2246.
Rafi, S.K., A. Fernández-Jaén, S. Álvarez, O.W. Nadeau, and M.G. Butler. (2019). High Functioning Autism with Missense Mutations in Synaptotagmin-Like Protein 4 (SYTL4) and Transmembrane Protein 187 (TMEM187) Genes: SYTL4- Protein Modeling, Protein-Protein Interaction, Expression Profiling and MicroRNA Studies. Int J Mol Sci 20:.
Smith, M., L. Gay, and M. Babst. (2024). ER-plasma membrane contact sites deliver ER lipids and proteins for rapid cell surface expansion. J. Cell Biol. 223:.
Song, S., Y. Chen, L. Liu, Y. Wang, S. Bao, X. Zhou, Z.W. Teo, C. Mao, Y. Gan, and H. Yu. (2017). OsFTIP1-Mediated Regulation of Florigen Transport in Rice Is Negatively Regulated by a Ubiquitin-like Domain Kinase OsUbDKγ4. Plant Cell. [Epub: Ahead of Print]
Suo, H., N. Xiao, and K. Wang. (2022). Potential roles of synaptotagmin family members in cancers: Recent advances and prospects. Front Med (Lausanne) 9: 968081.
Yu, H., Y. Liu, D.R. Gulbranson, A. Paine, S.S. Rathore, and J. Shen. (2016). Extended synaptotagmins are Ca2+-dependent lipid transfer proteins at membrane contact sites. Proc. Natl. Acad. Sci. USA. [Epub: Ahead of Print]
Zhou, Q. (2023). Calcium Sensors of Neurotransmitter Release. Adv Neurobiol 33: 119-138.